RING finger protein family in health and disease
The RING finger protein family in health and disease. Chunmei Cai, et al. Signal Transduct Target Ther. 2022;7:300. PMC9424811, F2

RNF proteins regulate the TLR signaling pathway. TLRs locate at both plasma membrane and endosomes. TLRs sense different ligands like viral nucleic acids and viral envelope glycoproteins and recruit TRIF and MyD88 to transduce signals, ultimately activating IRFs and NF-κB to product IFN-I and proinflammatory cytokines. RNF proteins positively (green arrows) or negatively (red T-shaped solid line) regulate multiple steps downstream of the TLR signaling pathway. P, phosphate

Possible Homo sapiens genes, matched automatically to the figure's text: TLR2, TLR6, RNF166, RNF19A, MYD88, RNF121, RNF114, RNF115, TRAF6, TLR4, RNF216, RNF182, TRAF3, IRF3, RNF31, RNF170, TLR3, TLR7, TLR9, RNF128, RNF41, RNF152
